N,N-dimethyl phenylurea N-demethylase
Rhea reaction RHEA:65768

Enzyme classification: EC 1.14.15.38, N,N-dimethyl phenylurea N-demethylase
Equation: a 1,1-dimethyl-3-phenylurea + 2 reduced [2Fe-2S]-[ferredoxin] + O2 + 2 H(+) = a 1-methyl-3-phenylurea + formaldehyde + 2 oxidized [2Fe-2S]-[ferredoxin] + H2O
Participants:
- a 1,1-dimethyl-3-phenylurea [3-(3,4-substituted-phenyl)-1,1-dimethylurea]: CHEBI:157693; formula C9H10N2OR2, charge 0; SMILES *c1ccc(NC(=O)N(C)C)cc1*
- O2 [dioxygen]: CHEBI:15379; formula O2, charge 0; SMILES O=O
- 2 x reduced [2Fe-2S]-[ferredoxin]: GENERIC:10001; reactive part [2Fe-2S](1+) (CHEBI:33738)
- 2 x H(+) [hydron]: CHEBI:15378; formula H, charge 1; SMILES [H+]
- a 1-methyl-3-phenylurea: CHEBI:157694; formula C8H8N2OR2, charge 0; SMILES *c1ccc(NC(=O)NC)cc1*
- formaldehyde: CHEBI:16842; formula CH2O, charge 0; SMILES C=O
- H2O [water]: CHEBI:15377; formula H2O, charge 0; SMILES O
- 2 x oxidized [2Fe-2S]-[ferredoxin]: GENERIC:10000; reactive part [2Fe-2S](2+) (CHEBI:33737)
Reaction SMILES (left to right): *C1=C(*)C=C(NC(=O)N(C)C)C=C1.S1[Fe]S[Fe+]1.S1[Fe]S[Fe+]1.O=O.[H+].[H+]>>*C1=C(*)C=C(NC(=O)NC)C=C1.[H]C([H])=O.S1[Fe+]S[Fe+]1.S1[Fe+]S[Fe+]1.[H]O[H]
Status: approved, chemically balanced.
Cross-references: MetaCyc RXN-21353; KEGG R12673
General form of 7 reaction(s):
- isoproturon + 2 reduced [2Fe-2S]-[ferredoxin] + O2 + 2 H(+) = 1-methyl-3-[4-(propan-2-yl)phenyl]urea + formaldehyde + 2 oxidized [2Fe-2S]-[ferredoxin] + H2O (RHEA:65772)
- chlorotoluron + 2 reduced [2Fe-2S]-[ferredoxin] + O2 + 2 H(+) = 3-(3-chloro-4-methylphenyl)-1-methylurea + formaldehyde + 2 oxidized [2Fe-2S]-[ferredoxin] + H2O (RHEA:65776)
- metoxuron + 2 reduced [2Fe-2S]-[ferredoxin] + O2 + 2 H(+) = 3-(3-chloro-4-methoxylphenyl)-1-methylurea + formaldehyde + 2 oxidized [2Fe-2S]-[ferredoxin] + H2O (RHEA:65780)
- monuron + 2 reduced [2Fe-2S]-[ferredoxin] + O2 + 2 H(+) = 3-(4-chlorophenyl)-1-methylurea + formaldehyde + 2 oxidized [2Fe-2S]-[ferredoxin] + H2O (RHEA:65784)
- diuron + 2 reduced [2Fe-2S]-[ferredoxin] + O2 + 2 H(+) = 3-(3,4-dichlorophenyl)-1-methylurea + formaldehyde + 2 oxidized [2Fe-2S]-[ferredoxin] + H2O (RHEA:65788)
- fluometuron + 2 reduced [2Fe-2S]-[ferredoxin] + O2 + 2 H(+) = 3-[3-(trifluoromethyl)phenyl]-1-methylurea + formaldehyde + 2 oxidized [2Fe-2S]-[ferredoxin] + H2O (RHEA:65792)
- fenuron + 2 reduced [2Fe-2S]-[ferredoxin] + O2 + 2 H(+) = 1-methyl-3-phenylurea + formaldehyde + 2 oxidized [2Fe-2S]-[ferredoxin] + H2O (RHEA:65796)

Enzymes curated in Swiss-Prot (2 proteins, 1 organisms):
- Sphingobium sp. (strain YBL2): pdmA, N,N-dimethyl phenylurea N-demethylase subunit alpha (S5RR11; physiological direction left-to-right; experimental; PMID:24123738); pdmB, N,N-dimethyl phenylurea N-demethylase subunit beta (S5SC42; physiological direction left-to-right; experimental; PMID:24123738)

Literature: PMID:24123738
